Caption: Mechanisms of action of PD-1 and CTLA-4 pathway inhibitors. Immune checkpoints operate at multiple points in the activation of specific anti-tumor responses to downregulate the immune response. Shown here for illustration are PD-1 and CTLA-4. PD-1 is important both in lymph organs and in the tumor environment for inhibiting the effector response to tumor cells, whereas CTLA-4, expressed on the surface of APCs, inhibits the activation of T-cell responses. In reality, immune checkpoints operate at multiple levels and it is likely a balance of inhibitory and activating signals that modulates the strength of the immune response.
Paper: Metastatic Melanoma and immunotherapy. Benjamin Herzberg, et al. Clin Immunol. ;172:105-110. PMC5569887, F1
Pathway figure: Action of PD-1 and CTLA-4 pathway inhibitors
